Caption: Schematic illustrating neuron-to-glia interaction through the CatS/FKN/CX3CR1pathway in the spinal cord dorsal horn. ATP released by damaged primary afferents and dorsal horn neurons (A) lead to the activation of P2X7 receptors. The activation of these receptors phosphorylates p38 MAPK signalling pathway and phospholipase A2 (cPLA2) (B) resulting in the release of CatS (C). CatS cleaves FKN present in the membrane of the spinal cord dorsal horn neuron (D). The soluble form of FKN interacts with the CX3CR1 receptor located in microglia (E) that phosphorylates p38 MAPK, induces the release of proinflammatory mediators (F) that may sensitise spinal cord dorsal neurons and contribute to the development of central sensitisation and neuropathic pain. Mediating the expression of mir-184 inhibits the activation of CX3CR1(G) consequently reducing the release of proinflammatory mediators and microglial activation. On the other hand, upregulating mir-187-3p (H) through the administration of its mimic, downregulates P2X7 expression, potentially disrupting the liberation of CatS. This figure was created with BioRender.com.
Paper: Fractalkine/CX3CR1 Pathway in Neuropathic Pain: An Update. Rita Silva, et al. Front Pain Res (Lausanne). 2021;2:684684. PMC8915718, F1
Pathway figure: Fractalkine/CX3CR1 Pathway in Neuropathic Pain: An Update
